sulfite oxidation V (SoeABC)

Source: MetaCyc pathway diagram

Processes:
1. H2O + sulfite + MQ => MQH2 + sulfate
   catalysed by: sulfite dehydrogenase (quinone) (SoeA, SoeC, SoeB)

Identifier: PWY-7457
